SynGO synapse annotation of Kcnc4
GO-CAM causal activity model. Organism: Rattus norvegicus.
Rationale: Channel characterisation in Voltage-clamp of Kv3.4 channels expressed in HEK-cells. rule: NAS_MFCC-BP rationale: Protein has voltage-gated ion channel activity and is localized in teh presynaptic membrane (show with high-resolution technique). The inference to term 'voltage-gated ion channel activity involved in regulation of presynaptic membrane potential (GO:0099508)' is trivial and non-controversial. Pinf_CC: [P15385] SyNGO ID 14 (PMID:14615029, EM). Experimental description: Identification of channels is performed in rats, see MM p.265: Tissue preparation. Neurons from the GP, STN, inferior colliculus and CA1 of hippocampus from young adult rats were acutely dissociated. For the functional aspects annotated here DNA was expressed in HEK cells, I assume this was DNA of the rat-isoform. 22/2/2017 Pim: -Species of Kv3.2 and Kv3.1 is not explicitly stated in the M&M. The authors dissect in vivo rat currents with heterologously expressed Kv3.2 and Kv3.1 and claim "Molecular, electrophysiological and pharmacological studies reported here suggest that a splice variant of the Kv3.4 subunit coassembles with Kv3.1 subunits in rat brain FS neurons.". Based on this a **rat** species is a safe assumption based on "author intent".

Annotated activities:
1. voltage-gated monoatomic ion channel activity involved in regulation of postsynaptic membrane potential, enabled by Kcnc4 [PMID 12592408]

Gene products: Kcnc4